DNA IR-double strand breaks and cellular response via ATM (part 2 of 3)
Homo sapiens pathway, WikiPathways WP3959
Classified as: disease of cellular proliferation; altered double-strand DNA repair pathway; altered programmed cell death pathway; pathway pertinent to DNA replication and repair, cell cycle, maintenance of genomic integrity, RNA and protein biosynthesis

- Post S et al. (2001) Phosphorylation of serines 635 and 645 of human Rad17 is cell cycle regulated and is required for G(1)/S checkpoint activation in response to DNA damage. Proc Natl Acad Sci U S A. PMID 11687627
- Lee JH et al. (2007) Stabilization and activation of p53 induced by Cdk5 contributes to neuronal cell death. J Cell Sci. PMID 17591690
- Matsuoka S et al. (2000) Ataxia telangiectasia-mutated phosphorylates Chk2 in vivo and in vitro. Proc Natl Acad Sci USA. PMID 10973490
- Allard S et al. (1999) NuA4, an essential transcription adaptor/histone H4 acetyltransferase complex containing Esa1p and the ATM-related cofactor Tra1p. EMBO J. PMID 10487762
- Wang K et al. (1996) BID: a novel BH3 domain-only death aponist. Genes Dev.. PMID 8918887
- Chen G et al. (1996) The product of the ATM gene is a 370-kDa nuclear phosphoprotein. J Biol Chem. PMID 8969240
- Moldoveanu T et al. (2006) The X-ray structure of a BAK homodimer reveals an inhibitory zinc binding site. Mol Cell. PMID 17157251
- Sun Y et al. (2005) A role for the Tip60 histone acetyltransferase in the acetylation and activation of ATM. Proc Natl Acad Sci USA. PMID 16141325
- Brown AL et al. (1999) A human Cds1-related kinase that functions downstream of ATM protein in the cellular response to DNA damage. Proc Natl Acad Sci USA. PMID 10097108
- Harris N et al. (1986) Molecular basis for heterogeneity of the human p53 protein. Mol Cell Biol. PMID 3025664
- Stucki M et al. (2005) MDC1 directly binds phosphorylated histone H2AX to regulate cellular responses to DNA double-strand breaks. Cell. PMID 16377563
- Bhoumik A et al. (2008) ATF2: a transcription factor that elicits oncogenic or tumor suppressor activities. Cell Cycle. PMID 18677098
- Baksh S et al. (2005) The tumor suppressor RASSF1A and MAP-1 link death receptor signaling to Bax conformational change and cell death. Mol Cell. PMID 15949439
- Acehan D et al. (2002) Three-dimensional structure of the apoptosome: implications for assembly, procaspase-9 binding, and activation. Mol. Cell. PMID 11864614
- Nakamura AJ et al. (2010) The complexity of phosphorylated H2AX foci formation and DNA repair assembly at DNA double-strand breaks. Cell Cycle. PMID 20046100
- Eymin B et al. (2001) Human ARF binds E2F1 and inhibits its transcriptional activity. Oncogene. PMID 11314038
- Stolz A et al. (2010) The CHK2-BRCA1 tumour suppressor pathway ensures chromosomal stability in human somatic cells. Mat Cell Biol. PMID 20364141
- Muris DF et al. (1994) Cloning of human and mouse genes homologous to RAD52, a yeast gene involved in DNA repair and recombination. Mutat Res. PMID 7526206
- Paull TT et al. (1998) The 3' to 5' exonuclease activity of Mre 11 facilitates repair of DNA double-strand breaks. Mol Cell. PMID 9651580
- Huang X et al. (2005) DNA damage-induced mitotic catastrophe is mediated by the Chk1-dependent mitotic exit DNA damage checkpoint. Proc Natl Acad Sci U S A. PMID 15650047
- Sun Y et al. (2007) DNA damage-induced acetylation of lysine 3016 of ATM activates ATM kinase activity. Mol Cell Biol. PMID 17923702
- Mladenov E et al. (2011) Induction and repair of DNA double strand breaks: the increasing spectrum of non-homologous end joining pathways. Mutat Res. PMID 21329706
- Freie BW et al. (2004) A role for the Fanconi anemia C protein in maintaining the DNA damage-induced G2 checkpoint. J Biol Chem. PMID 15377654
- Trujillo KM et al. (1998) Nuclease activities in a complex of human recombination and DNA repair factors Rad50, Mre11, and p95. J Biol Chem. PMID 9705271
- Du Y et al. (2009) Streamline proteomic approach for characterizing protein-protein interaction network in a RAD52 protein complex. J Proteome Res. PMID 19338310
- Schuler M et al. (2001) Mechanisms of p53-dependent apoptosis. Biochem Soc Trans. PMID 11709054
- Tian B et al. (2009) Phosphorylation of ATM by Cdk5 mediates DNA damage signalling and regulates neuronal death. Nat Cell Biol. PMID 19151707
- Hamilton G et al. (2009) ATM regulates a RASSF1A-dependent DNA damage response. Curr Biol. PMID 19962312
- Li X et al. (2007) Role for KAP1 serine 824 phosphorylation and sumoylation/desumoylation switch in regulating KAP1-mediated transcriptional repression. J Biol Chem. PMID 17942393
- Gatei M et al. (2001) Ataxia telangiectasia mutated (ATM) kinase and ATM and Rad3 related kinase mediate phosphorylation of Brca1 at distinct and overlapping sites. In vivo assessment using phospho-specific antibodies. J Biol Chem. PMID 11278964
- Travali S et al. (1989) Structure of the human gene for the proliferating cell nuclear antigen. J Biol Chem. PMID 2565339
- Lykke-Andersen J et al. (2000) Human Upf proteins target an mRNA for nonsense-mediated decay when bound downstream of a termination codon. Cell. PMID 11163187
- Medema RH et al. (2012) Checkpoint control and cancer. Oncogene. PMID 21963855
- Falck J et al. (2001) The ATM-Chk2-Cdc25A checkpoint pathway guards against radioresistant DNA synthesis. Nature. PMID 11298456
- Fernandes-Alnemri T et al. (1994) CPP32, a novel human apoptotic protein with homology to Caenorhabditis elegans cell death protein Ced-3 and mammalian interleukin-1 beta-converting enzyme. J Biol. Chem.. PMID 7983002
- Matsuoka S et al. (2007) ATM and ATR substrate analysis reveals extensive protein networks responsive to DNA damage. Science. PMID 17525332
- Sigurdsson S et al. (2002) Homologous DNA pairing by human recombination factors Rad51 and Rad54. J Biol Chem. PMID 12205100
- Guerrero AD et al. (2008) Delineation of the caspase-9 signaling cascade. Apoptosis. PMID 17899380
- Mailand N et al. (2007) RNF8 ubiquitylates histones at DNA double-strand breaks and promotes assembly of repair proteins. Cell. PMID 18001824
- Pan G et al. (1998) Caspase-9, Bcl-XL, and Apaf-1 form a ternary complex. J Biol Chem. PMID 9488720
- Jeggo PA et al. (2011) The role of homologous recombination in radiation-induced double-strand break repair. Radiother Oncol. PMID 21737170
- Yuan J et al. (2010) Focus on histone variant H2AX: to be or not to be. FEBS Lett. PMID 20493860
- Hammarsten O et al. (1998) DNA-dependent protein kinase: DNA binding and activation in the absence of Ku. Proc Natl Acad Sci USA. PMID 9435225
- Chen MJ et al. (2001) ATM-dependent phosphorylation of human Rad9 is required for ionizing radiation-induced checkpoint activation. J Biol Chem. PMID 11278446
- Ye J et al. (2010) TRF2 and apollo cooperate with topoisomerase 2alpha to protect human telomeres from replicative damage. Cell. PMID 20655466
- Ellis NA et al. (1995) The Bloom's syndrome gene product is homologous to RecQ helicases. Cell. PMID 7585968
- Stokes MP et al. (2007) Profiling of UV-induced ATM/ATR signaling pathways. Proc Natl Acad Sci U S A. PMID 18077418
- Kitao H et al. (2002) Regulation of ionizing radiation-induced Rad52 nuclear foci formation by c-Abl-mediated phosphorylation. J Biol Chem. PMID 12379650
- Chen Y et al. (2004) Chk1 in the DNA damage response: conserved roles from yeasts to mammals. DNA Repair (Amst). PMID 15279789
- Castro E et al. (2012) The role of BRCA1 and BRCA2 in prostate cancer. Asian J Androl. PMID 22522501
- Lou Z et al. (2004) MDC1 regulates DNA-PK autophosphorylation in response to DNA damage. J Biol Chem. PMID 15377652
- Andreassen PR et al. (2004) ATR couples FANCD2 monoubiquitination to the DNA-damage response. Genes Dev. PMID 15314022
- Smits VA et al. (2006) Rapid PIKK-dependent release of Chk1 from chromatin promotes the DNA-damage checkpoint response. Curr Biol. PMID 16360315
- Futreal PA et al. (1994) BRCA1 mutations in primary breast and ovarian carcinomas. Science. PMID 7939630
- Deardorff MA et al. (2007) Mutations in cohesin complex members SMC3 and SMC1A cause a mild variant of cornelia de Lange syndrome with predominant mental retardation. Am J Hum Genet. PMID 17273969
- Foray N et al. (2003) A subset of ATM- and ATR-dependent phosphorylation events requires the BRCA1 protein. EMBO J. PMID 12773400
- Andegeko Y et al. (2001) Nuclear retention of ATM at sites of DNA double strand breaks. J Biol Chem. PMID 11454856
- Ryu MJ et al. (2006) Direct interaction between cohesin complex and DNA replication machinery. Biochem Biophys Res Commun. PMID 16438930
- Kwak Y et al. (2013) Cyclin-dependent kinase 5 (Cdk5) regulates the function of CLOCK protein by direct phosphorylation. J Biol Chem. PMID 24235147
- Brady ME et al. (1999) Tip60 is a nuclear hormone receptor coactivator. J Biol Chem. PMID 10364196
- Almendral JM et al. (1987) Cloning and sequence of the human nuclear protein cyclin: homology with DNA-binding proteins. Proc Natl Acad Sci USA. PMID 2882507
- Squatrito M et al. (2006) Tip60 in DNA damage response and growth control: many tricks in one HAT. Trends Cell Biol. PMID 16904321
- Seelan RS et al. (2002) The human p73 promoter: characterization and identification of functional E2F binding sites. Neoplasia. PMID 11988839
- Poltoratsky VP et al. (1995) Human DNA-activated protein kinase (DNA-PK) is homologous to phosphatidylinositol kinases. J Immunol. PMID 7594449
- Marini F et al. (2006) DNA nucleotide excision repair-dependent signaling to checkpoint activation. Proc Natl Acad Sci U S A. PMID 17088560
- Canman CE et al. (1998) Activation of the ATM kinase by ionizing radiation and phosphorylation of p53. Science. PMID 9733515
- Hisanaga S et al. (2010) Regulation and role of cyclin-dependent kinase activity in neuronal survival and death. J Neurochem. PMID 21044075
- Rasio D et al. (1995) Genomic organization of the ATM locus involved in ataxia-telangiectasia. Cancer Res. PMID 8521392
- Sage JM et al. (2010) Discovery of a novel function for human Rad51: maintenance of the mitochondrial genome. J Biol Chem. PMID 20413593
- Li P et al. (1997) Cytochrome c and dATP-dependent formation of Apaf-1/caspase-9 complex initiates an apoptotic protease cascade. Cell. PMID 9390557
- Zhao L et al. (2003) Cyclin G1 has growth inhibitory activity linked to the ARF-Mdm2-p53 and pRb tumor suppressor pathways. Mol Cancer Res. PMID 12556559
- Bratton SB et al. (2001) Caspase-3 cleaves Apaf-1 into an approximately 30 kDa fragment that associates with an inappropriately oligomerized and biologically inactive approximately 1.4 MDa apoptosome complex. Cell Death Differ. PMID 11550094
- Lehman AR et al. (1977) The production and repair of double strand breaks in cells from normal humans and from patients with ataxia telangiectasia. Biochim Biophys Acta. PMID 831811
- Jha S et al. (2008) Human Rvb1/Tip49 is required for the histone acetyltransferase activity of Tip60/NuA4 and for the downregulation of phosphorylation on H2AX after DNA damage. Mol Cell Biol. PMID 18285460
- Callus BA et al. (2006) Association of mammalian sterile twenty kinases, Mst1 and Mst2, with hSalvador via C-terminal coiled-coil domains, leads to its stabilization and phosphorylation. FEBS J. PMID 16930133
- Stewart GS et al. (2003) MDC1 is a mediator of the mammalian DNA damage checkpoint. Nature. PMID 12607005
- Neuman E et al. (1996) Structure and partial genomic sequence of the human E2F1 gene. Gene. PMID 8964493
- Song MS et al. (2008) The tumour suppressor RASSF1A promotes MDM2 self-ubiquitination by disrupting the MDM2-DAXX-HAUSP complex. EMBO J. PMID 18566590
- Harvey JS (1999) Requirement of ATM-dependent phosphorylation of brca1 in the DNA damage response to double-strand breaks. Science. PMID 1055055
- Anne SL et al. (2007) Phosphorylation of huntingtin by cyclin-dependent kinase 5 is induced by DNA damage and regulates wild-type and mutant huntingtin toxicity in neurons. J Neurosci. PMID 17611284
- Uto K et al. (2004) Chk1, but not Chk2, inhibits Cdc25 phosphatases by a novel common mechanism. EMBO J. PMID 15272308
- Bartek J et al. (2003) Chk1 and Chk2 kinases in checkpoint control and cancer. Cancer Cell. PMID 12781359
- Oh HJ et al. (2006) Role of the tumor suppressor RASSF1A in Mst1-mediated apoptosis. Cancer Res. PMID 16510573
- Hahnfeldt P et al. (1992) Evolution of DNA damage in irradiated cells. J Math Biol. PMID 1578192
- Bao S et al. (2001) ATR/ATM-mediated phosphorylation of human Rad17 is required for genotoxic stress responses. Nature. PMID 11418864
- Maya R et al. (2001) ATM-dependent phosphorylation of Mdm2 on serine 395: role in p53 activation by DNA damage. Genes Dev. PMID 11331603
- Luo H et al. (2008) Regulation of intra-S phase checkpoint by ionizing radiation (IR)-dependent and IR-independent phosphorylation of SMC3. J Biol Chem. PMID 18442975
- Kagawa W et al. (2002) Crystal structure of the homologous-pairing domain from the human Rad52 recombinase in the undecameric form. Mol Cell. PMID 12191481
- Mu JJ et al. (2007) A proteomic analysis of ataxia telangiectasia-mutated (ATM)/ATM-Rad3-related (ATR) substrates identifies the ubiquitin-proteasome system as a regulator for DNA damage checkpoints. J Biol Chem. PMID 17478428
- Escribano-Díaz C et al. (2013) A cell cycle-dependent regulatory circuit composed of 53BP1-RIF1 and BRCA1-CtIP controls DNA repair pathway choice. Mol Cell. PMID 23333306
- Bushell M et al. (2000) Changes in integrity and association of eukaryotic protein synthesis initiation factors during apoptosis. Eur J Biochem. PMID 10672017
- North P et al. (1990) The rejoining of double-strand breaks in DNA by human cell extracts. Nucleic Acids Res. PMID 2243768
- Rappold I et al. (2001) Tumor suppressor p53 binding protein 1 (53BP1) is involved in DNA damage-signaling pathways. J Cell Biol. PMID 11331310
- Kiefer MC et al. (1995) Modulation of apoptosis by the widely distributed Bcl-2 homologue Bak. Nature. PMID 7715731
- Gilmore-Hebert M et al. (2010) Interactions of ErbB4 and Kap1 connect the growth factor and DNA damage response pathways. Mol Cancer Res. PMID 20858735
- Pelletier M et al. (2004) Caspase 3 activation is controlled by a sequence located in the N-terminus of its large subunit. Biochem Biophys Res Commun. PMID 15003516
- Wechsler T et al. (2004) DNA-PKcs function regulated specifically by protein phosphatase 5. Proc Natl Acad Sci USA. PMID 14734805
- Holmberg CI et al. (2001) Phosphorylation of serine 230 promotes inducible transcriptional activity of heat shock factor 1. EMBO J. PMID 11447121
- Calzone L et al. (2008) A comprehensive modular map of molecular interactions in RB/E2F pathway. Mol Syst Biol. PMID 18319725
- Shao Z et al. (2012) Specific recognition of phosphorylated tail of H2AX by the tandem BRCT domains of MCPH1 revealed by complex structure. J. Struct. Biol.. PMID 22154951
- Nielsen FC et al. (2004) Characterization of human exonuclease 1 in complex with mismatch repair proteins, subcellular localization and association with PCNA. Oncogene. PMID 14676842
- Liebl J et al. (2010) Cyclin-dependent kinase 5 regulates endothelial cell migration and angiogenesis. J Biol Chem. PMID 20826806
- Kass EM et al. (2007) Stability of checkpoint kinase 2 is regulated via phosphorylation at serine 456. J Biol Chem. PMID 17715138
- Liu Q et al. (2000) Chk1 is an essential kinase that is regulated by Atr and required for the G(2)/M DNA damage checkpoint. Genes Dev. PMID 10859164
- Yarden RI et al. (2002) BRCA1 regulates the G2/M checkpoint by activating Chk1 kinase upon DNA damage. Nat Genet. PMID 11836499
- Matallanas D et al. (2007) RASSF1A elicits apoptosis through an MST2 pathway directing proapoptotic transcription by the p73 tumor suppressor protein. Mol Cell. PMID 17889669
- Van der Schans GP et al. (1983) DNA strand break and rejoining in cultured human fibroblasts exposed to fast neutrons or gamma rays. Int J Radiat Biol Relat Stud Phys Chem Med. PMID 6602790
- Gavathiotis E et al. (2008) BAX activation is initiated at a novel interaction site. Nature. PMID 18948948
- Chen MS et al. (2003) Chk1 kinase negatively regulates mitotic function of Cdc25A phosphatase through 14-3-3 binding. Mol Cell Biol. PMID 14559997
- Sumara I et al. (2000) Characterization of vertebrate cohesin complexes and their regulation in prophase. J Cell Biol. PMID 11076961
- Mochan TA et al. (2003) 53BP1 and NFBD1/MDC1-Nbs1 function in parallel interacting pathways activating ataxia-telangiectasia mutated (ATM) in response to DNA damage. Cancer Res. PMID 14695167
- Chini CC et al. (2003) Human claspin is required for replication checkpoint control. J Biol Chem. PMID 12766152
- Tanaka T et al. (2007) Cytometry of ATM activation and histone H2AX phosphorylation to estimate extent of DNA damage induced by exogenous agents. Cytometry A. PMID 17622968
- Huen MS et al. (2007) RNF8 transduces the DNA-damage signal via histone ubiquitylation and checkpoint protein assembly. Cell. PMID 18001825
- Zhou Y et al. (2013) DNA-dependent protein kinase regulates DNA end resection in concert with Mre11-Rad50-Nbs1 (MRN) and ataxia telangiectasia-mutated (ATM). J Biol Chem. PMID 24220101
- Honda R et al. (1997) Oncoprotein MDM2 is a ubiquitin ligase E3 for tumor suppressor p53. FEBS Lett. PMID 9450543
- Esposti MD (2002) The roles of Bid. Apoptosis. PMID 12207176
- Honda M et al. (2011) Tyrosine phosphorylation enhances RAD52-mediated annealing by modulating its DNA binding. EMBO J. PMID 21804533
- Kastan MB et al. (2000) The many substrates and functions of ATM. Nat Rev Mol Cell Biol. PMID 11252893
- Suzuki K et al. (1999) Recruitment of ATM protein to double strand DNA irradiated with ionizing radiation. J Biol Chem. PMID 10464290
- Goodhead DT (1989) The initial physical damage produced by ionizing radiations. Int J Radiat Biol. PMID 2573657
- Bitomsky N et al. (2009) Apoptosis and autophagy: Regulation of apoptosis by DNA damage signalling - roles of p53, p73 and HIPK2. FEBS J. PMID 19788416
- Ayrault O et al. (2004) Human Arf tumor suppressor specifically interacts with chromatin containing the promoter of rRNA genes. Oncogene. PMID 15361825
- Wang X et al. (2006) Phosphorylation of HSF1 by MAPK-activated protein kinase 2 on serine 121, inhibits transcriptional activity and promotes HSP90 binding. J Biol Chem. PMID 16278218
- Zhong X et al. (2006) Microcephalin encodes a centrosomal protein. Cell Cycle. PMID 16479174
- Naim V et al. (2009) The FANC pathway and BLM collaborate during mitosis to prevent micro-nucleation and chromosome abnormalities. Nat Cell Biol. PMID 19465921
- Kito K et al. (1999) Identification of novel isoforms of human RAD52. Biochim Biophys Acta. PMID 10673031
- Rotman G et al. (1998) ATM: from gene to function. Hum Mol Genet. PMID 9735376
- Tompkins VS et al. (2007) A novel nuclear interactor of ARF and MDM2 (NIAM) that maintains chromosomal stability. J Biol Chem. PMID 17110379
- Yang J et al. (2003) ATM, ATR and DNA-PK: initiators of the cellular genotoxic stress responses. Carcinogenesis. PMID 12919958
- Taniguchi T et al. (2002) Convergence of the fanconi anemia and ataxia telangiectasia signaling pathways. Cell. PMID 12086603
- Lee JH et al. (2003) Distinct functions of Nijmegen breakage syndrome in ataxia telangiectasia mutated-dependent responses to DNA damage. Mol Cancer Res. PMID 12861053
- Adams JM (2003) Ways of dying: multiple pathways to apoptosis. Genes Dev. PMID 14561771
- Stucki M et al. (2006) gammaH2AX and MDC1: anchoring the DNA-damage-response machinery to broken chromosomes. DNA Repair (Amst). PMID 16531125
- Aguilar-Quesada R et al. (2007) Interaction between ATM and PARP-1 in response to DNA damage and sensitization of ATM deficient cells through PARP inhibition. BMC Mol Biol. PMID 17459151
- Sidi S et al. (2008) Chk1 suppresses a caspase-2 apoptotic response to DNA damage that bypasses p53, Bcl-2, and caspase-3. Cell. PMID 18510930
- Yuan S et al. (2013) Changes in Apaf-1 conformation that drive apoptosome assembly. Biochemistry. PMID 23521171
- Kim ST et al. (2002) Involvement of the cohesin protein, Smc1, in Atm-dependent and independent responses to DNA damage. Genes Dev. PMID 11877376
- Vasileva A et al. (2013) The DNA damage checkpoint protein RAD9A is essential for male meiosis in the mouse. J Cell Sci. PMID 23788429
- Renshaw SA et al. (2004) Three novel Bid proteins generated by alternative splicing of the human Bid gene. J Biol Chem. PMID 14583606
- Ahn J et al. (2004) The Chk2 protein kinase. DNA Repair (Amst). PMID 15279791
- Wang AT et al. (2015) A Dominant Mutation in Human RAD51 Reveals Its Function in DNA Interstrand Crosslink Repair Independent of Homologous Recombination. Mol Cell. PMID 26253028
- Woods WG et al. (1982) Normal repair of gamma radiation-induced single-strand and double-strand DNA breaks in retinoblastoma fibroblasts. Biochim Biophys Acta. PMID 7115720
- Sadhu K et al. (1990) Human homolog of fission yeast cdc25 mitotic inducer is predominantly expressed in G2. Proc Natl Acad Sci USA. PMID 2195549
- Srivastava N et al. (2009) Role of H2AX in DNA damage response and human cancers. Mutat Res. PMID 18804552
- Kaelin WG Jr (1999) The emerging p53 gene family. J Natl Cancer Inst. PMID 10203277
- Rotman G et al. (1997) Ataxia-telangiectasia: is ATM a sensor of oxidative damage and stress? Bioessays. PMID 9363685
- Sedukhina A et al. (2012) [BRCA1 and DNA damage response]. Seikagaku. PMID 22991823
- White DE et al. (2006) KAP1, a novel substrate for PIKK family members, colocalizes with numerous damage response factors at DNA lesions. Cancer Res. PMID 17178852
- Wolff S et al. (1988) Human lymphocytes exposed to low doses of ionizing radiations become refractory to high doses of radiation as well as to chemical mutagens that induce double-strand breaks in DNA. Int J Radiat Biol Relat Stud Phys Chem Med. PMID 3257477
- Colicelli, J (2010) ABL tyrosine kinases: evolution of function, regulation, and specificity. Sci Signal. PMID 20841568
- Friedman JR et al. (1996) KAP-1, a novel corepressor for the highly conserved KRAB repression domain. Genes Dev. PMID 8769649
- Tong D et al. (2003) Rad52 gene mutations in breast/ovarian cancer families and sporadic ovarian carcinoma patients. Oncol Rep. PMID 12883740
- Chen K et al. (2007) Polymorphic TP53BP1 and TP53 gene interactions associated with risk of squamous cell carcinoma of the head and neck. Clin Cancer Res. PMID 17634560
- Greer Card DA et al. (2010) Rad9A is required for G2 decatenation checkpoint and to prevent endoreduplication in response to topoisomerase II inhibition. J Biol Chem. PMID 20305300
- Bhattacharya A et al. (2000) Characterization of the biochemical properties of the human Upf1 gene product that is involved in nonsense-mediated mRNA decay. RNA. PMID 10999600
- Kampinga HH et al. (2005) DNA double strand breaks do not play a role in heat-induced cell killing. Cancer Res. PMID 16288057
- Furukawa Y et al. (2002) Apaf-1 is a mediator of E2F-1-induced apoptosis. J. Biol. Chem.. PMID 12149244
- Post SM et al. (2003) The human checkpoint Rad protein Rad17 is chromatin-associated throughout the cell cycle, localizes to DNA replication sites, and interacts with DNA polymerase epsilon. Nucleic Acids Res. PMID 14500819
- Zinkel SS (2008) Investigation of the proapoptotic BCL-2 family member bid on the crossroad of the DNA damage response and apoptosis. Methods Enzymol. PMID 18662573
- Ma Z et al. (2013) Knocking down SMC1A inhibits growth and leads to G2/M arrest in human glioma cells. Int J Clin Exp Pathol. PMID 23638217
- Franchitto A et al. (2002) Bloom's syndrome protein is required for correct relocalization of RAD50/MRE11/NBS1 complex after replication fork arrest. J Cell Biol. PMID 11916980
- LeMotte PK et al. (1984) DNA damage induced in human diploid cells by decay of incorporated radionuclides. Cancer Res. PMID 6704953
- Li L et al. (1999) hRAD17, a structural homolog of the Schizosaccharomyces pombe RAD17 cell cycle checkpoint gene, stimulates p53 accumulation. Oncogene. PMID 10208430
- Moshous D et al. (2001) Artemis, a novel DNA double-strand break repair/V(D)J recombination protein, is mutated in human severe combined immune deficiency. Cell. PMID 11336668
- Shaul Y et al. (2005) Role of c-Abl in the DNA damage stress response. Cell Res. PMID 15686624
- Park JY et al. (2008) Identification of a novel human Rad51 variant that promotes DNA strand exchange. Nucleic Acids Res. PMID 18417535
- Harris SL et al. (2005) The p53 pathway: positive and negative feedback loops. Oncogene. PMID 15838523
- Blasina A et al. . PMID 9889122
- O'Neill E et al. (2004) Role of the kinase MST2 in suppression of apoptosis by the proto-oncogene product Raf-1. Science. PMID 15618521
- Goldberg M et al. (2003) MDC1 is required for the intra-S-phase DNA damage checkpoint. Nature. PMID 12607003
- Huang J et al. (2009) SOSS complexes participate in the maintenance of genomic stability. Mol Cell. PMID 19683501
- Kilili GK et al. (2010) Mammalian Ste20-like kinase (Mst2) indirectly supports Raf-1/ERK pathway activity via maintenance of protein phosphatase-2A catalytic subunit levels and consequent suppression of inhibitory Raf-1 phosphorylation. J Biol Chem. PMID 20212043
- Zhang L et al. (2009) Efficient activation of p53 pathway in A549 cells exposed to L2, a novel compound targeting p53-MDM2 interaction. Anticancer Drugs. PMID 19579266
- Yang SZ et al. (2008) MCPH1/BRIT1 cooperates with E2F1 in the activation of checkpoint, DNA repair and apoptosis. EMBO Rep. PMID 18660752
- Flaman JM et al. (1996) The human tumour suppressor gene p53 is alternatively spliced in normal cells. Oncogene. PMID 8632903
- O'Donovan N et al. (2003) Caspase 3 in breast cancer. Clin cancer Res. PMID 12576443